Target: MYO3B
Organism: Homo sapiens
Identifier: Q8WXR4
Protein name: Myosin-IIIb

Regulation collected from pathway and interaction resources:
1. AR (Androgen receptor) regulates transcription of MYO3B [HTRIdb; PMID 20610535]
2. FOXP3 (Forkhead box protein P3) regulates transcription of MYO3B [HTRIdb; PMID 20554955]

Intercellular roles and location: intracellular, receptor, transmembrane, transmembrane predicted